quizalofop-ethyl
Rattus norvegicus, Comparative Toxicogenomics Database, MeSH C064835

Quizalofop-ethyl analog results in increased activity of protein:
- Acox1, Cat (PMID 29626562)

Quizalofop-ethyl analog results in increased expression of mRNA:
- Acox1 (PMID 29626562)

Interactions in context:
- PPARA protein affects the reaction [quizalofop-ethyl analog results in increased activity of ACOX1 protein] (PMID 29626562)
- PPARA protein affects the reaction [quizalofop-ethyl analog results in increased expression of ACOX1 mRNA] (PMID 29626562)
- PPARA protein results in increased susceptibility to quizalofop-ethyl analog (PMID 29626562)

Effects on cell and tissue processes:
- PPARA protein affects the reaction [quizalofop-ethyl analog results in increased cell population proliferation], in Liver (PMID 29626562)
- quizalofop-ethyl analog results in increased cell population proliferation, in Liver (PMID 29626562)
- quizalofop-ethyl analog results in increased glutathione biosynthetic process, in Liver (PMID 29626562)
- quizalofop-ethyl analog results in increased glutathione peroxidase activity, in Liver (PMID 29626562)
- quizalofop-ethyl analog results in decreased superoxide dismutase activity, in Liver, Mitochondria (PMID 29626562)
